Curated chemical-gene interactions, Comparative Toxicogenomics Database
Organism: Canis lupus familiaris

Interactions in context:
- the compound inhibits the reaction [Hydrogen Peroxide results in increased expression of CLDN4 protein] (PMID 23816505)
- the compound inhibits the reaction [Sodium Chloride results in increased expression of CLDN4 protein] (PMID 23816505)
- the compound inhibits the reaction [Hydrogen Peroxide results in increased phosphorylation of MAPK1 protein] (PMID 23816505)
- the compound inhibits the reaction [Sodium Chloride results in increased phosphorylation of MAPK1 protein] (PMID 23816505)
- the compound inhibits the reaction [Hydrogen Peroxide results in increased phosphorylation of MAPK3 protein] (PMID 23816505)
- the compound inhibits the reaction [Sodium Chloride results in increased phosphorylation of MAPK3 protein] (PMID 23816505)
- the compound inhibits the reaction [Hydrogen Peroxide results in increased phosphorylation of MAPK8 protein] (PMID 23816505)
- the compound inhibits the reaction [Sodium Chloride results in increased phosphorylation of MAPK8 protein] (PMID 23816505)
- the compound inhibits the reaction [Hydrogen Peroxide results in increased phosphorylation of MAPK9 protein] (PMID 23816505)
- the compound inhibits the reaction [Sodium Chloride results in increased phosphorylation of MAPK9 protein] (PMID 23816505)

Effects on cell and tissue processes:
- [Polychlorinated Biphenyls affects glutathione biosynthetic process] which results in decreased abundance of the compound, in Brain (PMID 31195005)
- the compound affects the reaction [Histamine results in decreased regulation of blood pressure], in Blood Vessels (PMID 44456)

Compound: Glutathione (MeSH D005978)
